Pathway figure: Kynurenine pathway metabolism and neuroinflammatory disease.
Paper: Kynurenine pathway metabolism and neuroinflammatory disease. Nady Braidy, et al. Neural Regen Res. 2017 Jan;12(1):39-42. PMC5319230, Figure 1

Caption: The nicotinamide adenine dinucleotide (NAD+) metabolome.(A) The de novo synthesis of NAD+ from TRYP appears to be more important than NAD+ production leading to the production of several neuroreactive compounds such as the neurotoxin and NMDA receptor agonist, quinolinic acid, and the NMDA receptor antagonist, kynurenine acid. (B) NAD+ can also be produced by the salvage of nicotinic acid, nicotinamide and nicotinamide riboside. (C) PARP activity following DNA damage utilized NAD+ as the essential substrate to repair damaged DNA. Hyperactivation of PARP due to accumulation of free radicals can lead to cell death by NAD+ depletion, and energy restriction. NMDA: N-methyl D-aspartate; PARP: poly(ADP-ribose) polymerase; ROS: reactive oxygen species; TRYP: tryptophan.
